MNXR155920: DM hdca24g(c)

Reaction: Hyodeoxycholic acid-24glucuronide, HDCA-24G [side 1] = Hyodeoxycholic acid-24glucuronide, HDCA-24G [side 2]
Mass and charge balanced. Transport between compartments.
Compounds:
- Hyodeoxycholic acid-24glucuronide, HDCA-24G (MNXM1093132; biggM:hdca24g)

The same reaction in each source database:
- BiGG DM_hdca24g_c (DM hdca24g(c)): Hyodeoxycholic acid-24glucuronide, HDCA-24G [model boundary] = Hyodeoxycholic acid-24glucuronide, HDCA-24G [cytosol]
- BiGG EX_hdca24g_e (EX hdca24g(e)): Hyodeoxycholic acid-24glucuronide, HDCA-24G [model boundary] = Hyodeoxycholic acid-24glucuronide, HDCA-24G [extracellular]
- BiGG HDCA24Gtr (Glucuronidated Compound Transport (HDCA-24G)): Hyodeoxycholic acid-24glucuronide, HDCA-24G [endoplasmic reticulum] = Hyodeoxycholic acid-24glucuronide, HDCA-24G [cytosol]
